Chorismate biosynthesis in Thanatephorus cucumeris (Black scurf of potato) (Rhizoctonia solani)

Class: Metabolic intermediate biosynthesis

Sub-pathway: chorismate from D-erythrose 4-phosphate and phosphoenolpyruvate
Step 2 of 7: Pentafunctional AROM polypeptide, UniProt Q8J294, EC 4.2.3.4, 2.5.1.19, 2.7.1.71, 4.2.1.10, 1.1.1.25
  7-phospho-2-dehydro-3-deoxy-D-arabino-heptonate = 3-dehydroquinate + phosphate [RHEA:21968]
  3-dehydroquinate = 3-dehydroshikimate + H2O [RHEA:21096]
  shikimate + NADP(+) = 3-dehydroshikimate + NADPH + H(+) [RHEA:17737]
  shikimate + ATP = 3-phosphoshikimate + ADP + H(+) [RHEA:13121]
  3-phosphoshikimate + phosphoenolpyruvate = 5-O-(1-carboxyvinyl)-3-phosphoshikimate + phosphate [RHEA:21256]
  Cofactors: Zn(2+)
  Location: Cytoplasm
  Function: The AROM polypeptide catalyzes 5 consecutive enzymatic reactions in prechorismate polyaromatic amino acid biosynthesis.
  Evidence for the pathway: by sequence model
Step 3 of 7: Pentafunctional AROM polypeptide, UniProt Q8J294, EC 4.2.3.4, 2.5.1.19, 2.7.1.71, 4.2.1.10, 1.1.1.25
  7-phospho-2-dehydro-3-deoxy-D-arabino-heptonate = 3-dehydroquinate + phosphate [RHEA:21968]
  3-dehydroquinate = 3-dehydroshikimate + H2O [RHEA:21096]
  shikimate + NADP(+) = 3-dehydroshikimate + NADPH + H(+) [RHEA:17737]
  shikimate + ATP = 3-phosphoshikimate + ADP + H(+) [RHEA:13121]
  3-phosphoshikimate + phosphoenolpyruvate = 5-O-(1-carboxyvinyl)-3-phosphoshikimate + phosphate [RHEA:21256]
  Cofactors: Zn(2+)
  Location: Cytoplasm
  Function: The AROM polypeptide catalyzes 5 consecutive enzymatic reactions in prechorismate polyaromatic amino acid biosynthesis.
  Evidence for the pathway: by sequence model
Step 4 of 7: Pentafunctional AROM polypeptide, UniProt Q8J294, EC 4.2.3.4, 2.5.1.19, 2.7.1.71, 4.2.1.10, 1.1.1.25
  7-phospho-2-dehydro-3-deoxy-D-arabino-heptonate = 3-dehydroquinate + phosphate [RHEA:21968]
  3-dehydroquinate = 3-dehydroshikimate + H2O [RHEA:21096]
  shikimate + NADP(+) = 3-dehydroshikimate + NADPH + H(+) [RHEA:17737]
  shikimate + ATP = 3-phosphoshikimate + ADP + H(+) [RHEA:13121]
  3-phosphoshikimate + phosphoenolpyruvate = 5-O-(1-carboxyvinyl)-3-phosphoshikimate + phosphate [RHEA:21256]
  Cofactors: Zn(2+)
  Location: Cytoplasm
  Evidence for the pathway: by sequence model
Step 5 of 7: Pentafunctional AROM polypeptide, UniProt Q8J294, EC 4.2.3.4, 2.5.1.19, 2.7.1.71, 4.2.1.10, 1.1.1.25
  7-phospho-2-dehydro-3-deoxy-D-arabino-heptonate = 3-dehydroquinate + phosphate [RHEA:21968]
  3-dehydroquinate = 3-dehydroshikimate + H2O [RHEA:21096]
  shikimate + NADP(+) = 3-dehydroshikimate + NADPH + H(+) [RHEA:17737]
  shikimate + ATP = 3-phosphoshikimate + ADP + H(+) [RHEA:13121]
  3-phosphoshikimate + phosphoenolpyruvate = 5-O-(1-carboxyvinyl)-3-phosphoshikimate + phosphate [RHEA:21256]
  Cofactors: Zn(2+)
  Location: Cytoplasm
  Evidence for the pathway: by sequence model
Step 6 of 7: Pentafunctional AROM polypeptide, UniProt Q8J294, EC 4.2.3.4, 2.5.1.19, 2.7.1.71, 4.2.1.10, 1.1.1.25
  7-phospho-2-dehydro-3-deoxy-D-arabino-heptonate = 3-dehydroquinate + phosphate [RHEA:21968]
  3-dehydroquinate = 3-dehydroshikimate + H2O [RHEA:21096]
  shikimate + NADP(+) = 3-dehydroshikimate + NADPH + H(+) [RHEA:17737]
  shikimate + ATP = 3-phosphoshikimate + ADP + H(+) [RHEA:13121]
  3-phosphoshikimate + phosphoenolpyruvate = 5-O-(1-carboxyvinyl)-3-phosphoshikimate + phosphate [RHEA:21256]
  Cofactors: Zn(2+)
  Location: Cytoplasm
  Evidence for the pathway: by sequence model
